A biochemical reaction

[Equation]
ATP + Acetate <=> Diphosphate + Acetyl adenylate

[Compounds]
- ATP (C00002, C10H16N5O13P3)
- Diphosphate (C00013, H4P2O7)
- Acetate (C00033, C2H4O2)
- Acetyl adenylate (C05993, C12H16N5O8P)

[Substrate-product pairs]
- Acetate / Acetyl adenylate (RC00043)

[Pathways]
- Pyruvate metabolism (map00620)
- Metabolic pathways (map01100)

Name of this reaction: ATP:acetate adenylyltransferase
KEGG reaction R00316

[Enzymes]
- acetate---CoA ligase (EC 6.2.1.1)

[Orthologs]
- acetyl-CoA synthetase (ACSS1_2, acs, K01895): human ACSS2, ACSS1; budding yeast ACS1, ACS2; Arabidopsis ACS; E. coli acs
- acetate/butyrate---CoA ligase (AAE7, ACN1, K01913): Arabidopsis AAE7

[Comment]
- the first step of two-step reaction (see R00235, R00316+R00236)
- subsequently R00236
